Relations of Homo sapiens TFE3 in Comparative Toxicogenomics Database, through Pathway Commons
Gene-to-gene relations here were derived automatically, often by joining two papers through a shared chemical. They need not mean that one gene acts on the other.

TFE3 controls expression of ATG5 [PMID 32439580]; BECN1 [PMID 32439580]; MAP1LC3B [PMID 32439580].
TFE3 has its expression controlled by INS [PMID 28628672]; NOG [PMID 27188386].
TFE3 has its state changed by PPP2CA [PMID 29945972]; PPP2CB [PMID 29945972]; PPP2R1A [PMID 29945972]; PPP2R2A [PMID 29945972].
TFE3 is affected by 3-isobutyl-1-methyl-7H-xanthine [PMID 28628672]; 5-azacytidine [PMID 19194470]; FR900359 [PMID 37730182]; N(alpha)-methyl-L-tryptophan [PMID 31054353]; N-acetyl-L-cysteine [PMID 29945972, 32439580]; N-acetylsphingosine [PMID 29945972]; T-2 toxin [PMID 34581912]; acetylsalicylic acid [PMID 15928584]; acrylamide [PMID 32763439]; aflatoxin B1 [PMID 27153756, 30157460]; all-trans-retinoic acid [PMID 33167477]; aristolochic acid A [PMID 33212167]; azathioprine [PMID 22623647]; benzo[a]pyrene [PMID 27901495]; bisphenol A [PMID 28628672, 30903817]; bisphenol F [PMID 28628672]; caffeine [PMID 35688186]; chloroacetaldehyde [PMID 25596134]; cisplatin [PMID 27594783]; clodronic acid [PMID 25596134]; copper(II) sulfate [PMID 19549813]; coumarin [PMID 35688186]; cyclosporin A [PMID 20106945, 25562108, 25596134]; cylindrospermopsin [PMID 24921660]; cytarabine [PMID 19194470].
TFE3 is affected by dexamethasone [PMID 28628672]; dicrotophos [PMID 28302478]; dioxygen [PMID 25596134]; dorsomorphin [PMID 27188386]; doxorubicin [PMID 29803840]; ethyl methanesulfonate [PMID 23649840]; fenofibrate [PMID 25596134]; fingolimod hydrochloride [PMID 29945972]; fonofos [PMID 22847954]; glycochenodeoxycholic acid [PMID 32439580]; ibuprofen [PMID 25596134]; indometacin [PMID 28628672]; menadione [PMID 20044591]; mercury dibromide [PMID 26272509, 27188386]; methyl methanesulfonate [PMID 23649840]; methylmercury chloride [PMID 28001369]; nickel sulfate [PMID 16780908]; okadaic acid [PMID 29945972]; ozone [PMID 35430440]; p-chloromercuribenzoic acid [PMID 26272509, 27188386]; parathion [PMID 22847954]; rigosertib [PMID 22351695]; sodium arsenite [PMID 29945972]; sulforaphane [PMID 26833863]; temozolomide [PMID 31758290].
TFE3 is affected by terbufos [PMID 22847954]; urethane [PMID 28818685]; valproic acid [PMID 28001369, 29154799]; zebularine [PMID 19194470].